scopoletin biosynthesis

Organism: Arabidopsis thaliana
Source: AraCyc PMN 17

Identifier: PWY-6792
Pathway class: Coumarin Biosynthesis
References: PMID 18547395, 12060240, 29581584, 20599906, 21078410, 21163341, 20886413, 17786283, 20563628, 19004461

Summary:
Supporting evidence for this pathway in Arabidopsis thaliana col: Enzyme(s) that catalyzes one or more of the key reactions in this pathway were predicted in Arabidopsis thaliana col. Summary from MetaCyc: Scopoletin (7-hydroxy-6-methoxy coumarin) is a hydroxycoumarin. It is found in a number of plant species including Arabidopsis, cassava, sweet potato, sunflower, cotton and tobacco [PMID 19004461, 18547395]. Scopoletin is thought to be involved in plant defense responses. In tobacco, accumulation of scopoletin was shown to strongly correlate with tobacco mosaic virus-induced localized acquired resistance [PMID 12060240]. In addition, scopoletin serves as a precursor for the production of the siderophores fraxetin and sideretin [PMID 29581584]. Root exudation of phenylpropanoid-derived coumarins has been shown to be required for efficient iron uptake, especially under alkaline conditions. Mutations of the oxoglutarate-dependent oxidase AT3G13610, involved in scopoletin biosynthesis, and the ABC-type transporter PDR9, involved in coumarin export, result in severe symptoms of iron deficiency when iron is supplied in an insoluble form [PMID 23735511, 24015802, 24246380, 25058345]. Scopoletin was indicated to have many pharmacological effects as well, such as antidepressant [PMID 20599906], anti-arthritic [PMID 21078410], anti-gastro-esophageal inflammatory [PMID 21163341], potential in ameliorate insulin resistance [PMID 20886413], and potential in treatment of hypertriglyceridemia [PMID 17786283]. In addition, it was also shown to have antitermite activity [PMID 20563628]. The biosynthesis pathway leading to scopoletin in plants is still largely unclear. Genetic and biochemical evidence in Arabidopsis supports that, in this plant, scopoletin is derived from feruloyl-CoA, not ferulate [PMID 18547395] as previously thought. A 2-oxoglutarate-dependent dioxygenase is responsible for the ortho-hydroxylation of feruloyl-CoA, an important branch point from lignin biosynthesis. Ortho-hydroxylation of the feruloyl-CoA aromatic ring is followed by trans-cis isomerization of the side chain, and subsequent lactonization to close the ring and yield scopoletin. The mechanism of the E-Z isomerization step in the biosynthesis of coumarins varies between genera or even species, for being either light-dependent photoisomerization or light-independent enzyme catalyzed isomerization [PMID 19004461]. It is not clear what mechanism is involved in the above depicted scopoletin biosynthesis pathway in Arabidopsis. In cassava, where scopoletin and its glycoside derivative appear to be involved in significant crop losses due to Post-harvest Physiological Deterioration (PPD), some detailed experiments performed with isotopic intermediates have shed light on the reactions comprising this biosynthetic pathway in Manihot esculenta [PMID 19004461].

Reactions in order:
1. S-adenosyl-L-methionine + (E)-caffeoyl-CoA => H+ + feruloyl-CoA + S-adenosyl-L-homocysteine (EC 2.1.1.104; CAFFEOYL-COA-O-METHYLTRANSFERASE-RXN)
   enzyme: caffeoyl-CoA O-methyltransferase, encoded by CCoAOMT1 (AT4G34050), AT3G62000, AT1G24735, AT3G61990, AT1G67980
   enzyme: caffeoyl-CoA O-methyltransferase, encoded by AT4G26220; evidence: PMID 23416302, 23644174. Note: The CCoAOMT7 (AT4G26220) gene of Arabidopsis thaliana col belongs to a group of Mg2+-dependent low molecular weight (23–27 kDa) methyltransferases with a preference for caffeoyl coenzyme A esters known as CCoAOMTs. The gene was cloned and functionally expressed in Escherichia coli, and the recombinant protein was purified to homogeneity [PMID 23416302]. The purified protein was able to methylate trans-caffeoyl-CoA as expected, but was much more active with luteolin (3-fold) and quercetin (2-fold). The enzyme was also active with the flavanone (2S)-eriodictyol (at half the activity with trans-caffeoyl-CoA). Rather unusally, the enzyme could methylate this substrate at either the 3' or 4' positions,forming homoeriodictyol and (2S)-hesperetin, respectively [PMID 23416302]. The was used as part of an engineered pathway for the production of scopoletin [PMID 23644174]. The recombinant E. coli strain was able to produce 6.6 mg/L scopoletin in 60 h when 1 mM trans-caffeate was fed, indicating that the enzyme is functional in vivo and can utilize the Escherichia coli endogenous S-adenosyl-L-methionine as the methyl donor.
   enzyme: caffeoyl-CoA O-methyltransferase, encoded by AT1G67990; evidence: PMID 19077165. Note: At1G67990 was expressed in E. coli, purified and analyzed for enzyme activity [PMID 19077165]. The recombinant enzyme was found to catalyze the methylation of caffeoyl-CoA, trihydroxyferuloyl spermidine and tricaffeoyl spermidine. Mono- and di-methylated intermediates were identified, in addition to the tri-methylated products. It is noteworthy that although in vitro enzyme assays detected At1G67990 activity with tricaffeoyl spermidine, there may be other unknown methyltransferases involved in the O-methylation of tricaffeoyl spermidine in vivo. This was indicated in At1G67990 RNAi silenced mutants, where trihydroxyferuloyl spermidine was increasingly accumulated, but no accumulation of tricaffeoyl spermidine was found [PMID 19077165].
2. feruloyl-CoA + 2-oxoglutarate + dioxygen => trans-6-hydroxyferuloyl-CoA + succinate + CO2 (EC 1.14.11.61; RXN-12349)
   enzyme: feruloyl-CoA 6'-hydroxylase, encoded by AT3G13610
   enzyme: feruloyl-CoA 6-hydroxylase, encoded by AT5G12270, AT4G23340, AT1G55290
3. trans-6-hydroxyferuloyl-CoA => scopoletin + coenzyme A (RXN-12350; spontaneous)

Genes (11): CCoAOMT1, AT3G62000, AT4G26220, AT1G24735, OMTF3, TSM1, CCOAMT, AT3G13610, AT5G12270, AT4G23340, AT1G55290
